Reaction catalysed:
- pentachlorophenol + NADPH + O2 + H(+) = 2,3,5,6-tetrachloro-1,4-benzoquinone + chloride + NADP(+) + H2O
- 2,3,5,6-tetrachlorophenol + NADPH + O2 = 2,3,5,6-tetrachlorohydroquinone + NADP(+) + H2O
Rhea reactions: 2,3,5,6-tetrachlorophenol + NADPH + O2 = 2,3,5,6-tetrachlorohydroquinone + NADP(+) + H2O (RHEA:11440); pentachlorophenol + NADPH + O2 + H(+) = 2,3,5,6-tetrachloro-1,4-benzoquinone + chloride + NADP(+) + H2O (RHEA:18685)
Cofactors recorded on its proteins: FAD (1)
Pathways recorded on its proteins:
- Xenobiotic degradation; pentachlorophenol degradation (1)

Swiss-Prot proteins (1 in 1 organisms):
- Sphingobium chlorophenolicum: pcpB (P42535)

This is EC 1.14.13.50, pentachlorophenol monooxygenase.
Other names: PCB4MO; PCB 4-monooxygenase; PCP hydroxylase; pentachlorophenol 4-monooxygenase; pentachlorophenol dechlorinase; pentachlorophenol dehalogenase; pentachlorophenol hydroxylase
Class: Oxidoreductases (EC 1.-.-.-) > Acting on paired donors, with incorporation or reduction of molecular oxygen. The oxygen incorporated need not be derived from O2 (EC 1.14.-.-) > With NADH or NADPH as one donor, and incorporation of one atom of oxygen (EC 1.14.13.-)
Comments:
- The enzyme displaces a diverse range of substituents from the 4-position of polyhalogenated phenols but requires that a halogen substituent be present at the 2-position.
- If C-4 carries a halogen substituent, reaction 1 is catalyzed; if C-4 is unsubstituted, reaction 2 is catalyzed.
